Reaction catalysed:
- L-tyrosine + H(+) = tyramine + CO2
Rhea reactions: L-tyrosine + H(+) = tyramine + CO2 (RHEA:14345)
Cofactors recorded on its proteins: pyridoxal 5'-phosphate (40)
Pathways recorded on its proteins:
- Cofactor biosynthesis; methanofuran biosynthesis (21)
- Cofactor biosynthesis; coenzyme A biosynthesis (21)
- Amino-acid metabolism (4)
- Alkaloid biosynthesis (3)
- Aromatic compound metabolism (1)

Swiss-Prot proteins (40 in 33 organisms):
- Arabidopsis thaliana (Mouse-ear cress): TYRDC (Q9M0G4)
- Caenorhabditis elegans: tdc-1 (Q95ZS2)
- Enterococcus faecalis (strain ATCC 700802 / V583): tdc (Q838D6)
- Enterococcus faecalis (strain EnGen0310 / MMH594): tyrDC (P0DTQ4)
- Enterococcus faecium (Streptococcus faecium): tdc (A0A481NV25)
- Levilactobacillus brevis (Lactobacillus brevis): tdc (J7GQ11)
- Lophophora williamsii (Peyote) (Echinocactus williamsii): TyDC2 (A0AA51Z3J4)
- Methanobrevibacter smithii (strain ATCC 35061 / DSM 861 / OCM 144 / PS): mfnA (A5ULW4)
- Methanocaldococcus jannaschii (strain ATCC 43067 / DSM 2661 / JAL-1 / JCM 10045 / NBRC 100440) (Methanococcus jannaschii): mfnA (Q60358)
- Methanocella arvoryzae (strain DSM 22066 / NBRC 105507 / MRE50): mfnA (Q0W498)
- Methanococcoides burtonii (strain DSM 6242 / NBRC 107633 / OCM 468 / ACE-M): mfnA (Q12VA2)
- Methanococcus aeolicus (strain ATCC BAA-1280 / DSM 17508 / OCM 812 / Nankai-3): mfnA (A6UVR4)
- Methanococcus maripaludis (strain C5 / ATCC BAA-1333): mfnA (A4G060)
- Methanococcus maripaludis (strain C7 / ATCC BAA-1331): mfnA (A6VIC0)
- Methanococcus maripaludis (strain DSM 14266 / JCM 13030 / NBRC 101832 / S2 / LL): mfnA (Q6M0Y7)
- Methanococcus vannielii (strain ATCC 35089 / DSM 1224 / JCM 13029 / OCM 148 / SB): mfnA (A6URB4)
- Methanocorpusculum labreanum (strain ATCC 43576 / DSM 4855 / Z): mfnA (A2STQ3)
- Methanoculleus marisnigri (strain ATCC 35101 / DSM 1498 / JR1): mfnA (A3CWM4)
- Methanopyrus kandleri (strain AV19 / DSM 6324 / JCM 9639 / NBRC 100938): mfnA (Q8TV92)
- Methanoregula boonei (strain DSM 21154 / JCM 14090 / 6A8): mfnA (A7IAB9)
- Methanosarcina acetivorans (strain ATCC 35395 / DSM 2834 / JCM 12185 / C2A): mfnA (Q8TUQ9)
- Methanosarcina barkeri (strain Fusaro / DSM 804): mfnA (Q46DU3)
- Methanosarcina mazei (strain ATCC BAA-159 / DSM 3647 / Goe1 / Go1 / JCM 11833 / OCM 88) (Methanosarcina frisia): mfnA (Q8PXA5)
- Methanosphaera stadtmanae (strain ATCC 43021 / DSM 3091 / JCM 11832 / MCB-3): mfnA (Q2NHY7)
- Methanosphaerula palustris (strain ATCC BAA-1556 / DSM 19958 / E1-9c): mfnA (B8GDM7)
- Methanospirillum hungatei JF-1 (strain ATCC 27890 / DSM 864 / NBRC 100397 / JF-1): mfnA (Q2FSD2)
- Methanothermobacter thermautotrophicus (strain ATCC 29096 / DSM 1053 / JCM 10044 / NBRC 100330 / Delta H) (Methanobacterium thermoautotrophicum): mfnA (O27188)
- Methanothrix thermoacetophila (strain DSM 6194 / JCM 14653 / NBRC 101360 / PT) (Methanosaeta thermophila): mfnA (A0B9M9)
- Narcissus pseudonarcissus (Daffodil): TYDC1 (A0A2H5AIY0), TYDC2 (A0A2H5AIY2)
- Oryza sativa subsp. japonica (Rice): TYDC (Q94EE9)
- Papaver somniferum (Opium poppy): TYDC1 (P54768), TYDC2 (P54769), TYDC3 (P54770), TYDC5 (P54771), TYDC (O82415)
- Petroselinum crispum (Parsley) (Petroselinum hortense): TYRDC-1 (Q06085), TYRDC-3 (Q06087), TYRDC-4 (Q06088)
- Psilocybe cubensis (Psychedelic mushroom) (Stropharia cubensis): PcncAAAD (A0A4P1LYB6)

This is EC 4.1.1.25, tyrosine decarboxylase.
Other names: L-tyrosine carboxy-lyase
Class: Lyases (EC 4.-.-.-) > Carbon-carbon lyases (EC 4.1.-.-) > Carboxy-lyases (EC 4.1.1.-)
Comments:
- The bacterial enzyme also acts on 3-hydroxytyrosine and, more slowly, on 3-hydroxyphenylalanine.
